A KEGG ortholog group

Functional classification:
- KEGG Orthology (KO) > Brite Hierarchies > Protein families: genetic information processing > Transcription machinery
- Transcription machinery > Eukaryotic type > RNA polymerase III system > Other transcription-related factors > snRNA-activating protein complex (SNAPc)

The ortholog described above: snRNA-activating protein complex subunit 1
KEGG ortholog K15208
Symbol: SNAPC1

Genes in model organisms:
- Homo sapiens (human): SNAPC1
- Mus musculus (house mouse): Snapc1
- Drosophila melanogaster (fruit fly): Pbp45
- Caenorhabditis elegans (nematode): snpc-1.1, snpc-1.3, snpc-1.2
- Arabidopsis thaliana (thale cress): AT3G53270
- Rattus norvegicus (rat): Snapc1
- Danio rerio (zebrafish): snapc1b, snapc1a
- Oryza sativa japonica (Japanese rice): 4348989

References:
- Hinkley CS et al. The small nuclear RNA-activating protein 190 Myb DNA binding domain stimulates TATA box-binding protein-TATA box recognition. J Biol Chem 278:18649-57 (2003) PMID:12621023
